One subsystem of Recon3D, a genome-scale metabolic model of Homo sapiens: 242 reactions.

1. Metabolism (Formation/Degradation) of GlyLysPhe
   Glycyl-Lysyl-Phenylalanine + 2 H2O <-> Glycine + L-Lysine + L-Phenylalanine  (cytosol)

2. Metabolism (Formation/Degradation) of GlytyrLys
   Glycyl-Tyrosyl-Lysine + 2 H2O <-> Glycine + L-Lysine + L-Tyrosine  (cytosol)

3. Metabolism (Formation/Degradation) of GlyValHis
   Glycyl-Valyl-Histidine + 2 H2O <-> Glycine + L-Histidine + L-Valine  (cytosol)

4. Metabolism (Formation/Degradation) of AlaArgGly
   Alanyl-Arginyl-Glycine + 2 H2O <-> L-Alanine + L-Arginine + Glycine  (cytosol)

5. Metabolism (Formation/Degradation) of AlaArgCys
   Alanyl-Arginyl-Cysteine + 2 H2O <-> L-Alanine + L-Arginine + L-Cysteine  (cytosol)

6. Metabolism (Formation/Degradation) of AlaAsnLeu
   Alanyl-Asparaginyl-Leucine + 2 H2O <-> L-Alanine + L-Asparagine + L-Leucine  (cytosol)

7. Metabolism (Formation/Degradation) of AlaGlyLys
   Alanyl-Glycyl-Lysine + 2 H2O <-> L-Alanine + Glycine + L-Lysine  (cytosol)

8. Metabolism (Formation/Degradation) of AlaHisAla
   Alanyl-Histidyl-Alanine + 2 H2O <-> 2 L-Alanine + L-Histidine  (cytosol)

9. Metabolism (Formation/Degradation) of ArgAlaThr
   Arginyl-Alanyl-Threonine + 2 H2O <-> L-Alanine + L-Arginine + L-Threonine  (cytosol)

10. Metabolism (Formation/Degradation) of AspAlaArg
   Asparaginyl-Alanyl-Arginine + 2 H2O <-> L-Alanine + L-Arginine + L-Aspartate  (cytosol)

11. Metabolism (Formation/Degradation) of PheLysAla
   2 H2O + Phenylalanyl-Lysyl-Alanine <-> L-Alanine + L-Lysine + L-Phenylalanine  (cytosol)

12. Metabolism (Formation/Degradation) of TrpAlaPro
   2 H2O + Tryptophanyl-Alanyl-Proline <-> L-Alanine + L-Proline + L-Tryptophan  (cytosol)

13. Metabolism (Formation/Degradation) of TyrAla
   H2O + Tyrosyl-Alanine <-> L-Alanine + L-Tyrosine  (cytosol)

14. Metabolism (Formation/Degradation) of AlaLysThr
   Alanyl-Lysine-Threonine + 2 H2O <-> L-Alanine + L-Lysine + L-Threonine  (cytosol)

15. Metabolism (Formation/Degradation) of ArgAlaPhe
   Arginyl-Alanine-Phenylalanine + 2 H2O <-> L-Alanine + L-Arginine + L-Phenylalanine  (cytosol)

16. Metabolism (Formation/Degradation) of GluTrpAla
   Glutamyl-Tryptophanyl-Alanine + 2 H2O <-> L-Alanine + L-Glutamate + L-Tryptophan  (cytosol)

17. Metabolism (Formation/Degradation) of HisGlnAla
   2 H2O + Histidyl-Glutaminyl-Alanine <-> L-Alanine + L-Glutamine + L-Histidine  (cytosol)

18. Metabolism (Formation/Degradation) of HisLysAla
   2 H2O + Histidyl-Lysyl-Alanine <-> L-Alanine + L-Histidine + L-Lysine  (cytosol)

19. Metabolism (Formation/Degradation) of LeuAlaArg
   2 H2O + Leucyl-Alanyl-Arginine <-> L-Alanine + L-Arginine + L-Leucine  (cytosol)

20. Metabolism (Formation/Degradation) of SerArgAla
   2 H2O + Seryl-Arginyl-Alanine <-> L-Alanine + L-Arginine + L-Serine  (cytosol)

21. Metabolism (Formation/Degradation) of TrpArgAla
   2 H2O + Tryptophanyl-Arginyl-Alanine <-> L-Alanine + L-Arginine + L-Tryptophan  (cytosol)

22. Metabolism (Formation/Degradation) of TyrAlaPhe
   2 H2O + Tyrosyl-Alaninyl-Phenylalanine <-> L-Alanine + L-Phenylalanine + L-Tyrosine  (cytosol)

23. Metabolism (Formation/Degradation) of ArgLeuPhe
   Arginyl-Leucyl-Phenylalanine + 2 H2O <-> L-Arginine + L-Leucine + L-Phenylalanine  (cytosol)

24. Metabolism (Formation/Degradation) of ArgAlaAla
   D-Alanyl-D-alanine + L-Arginine <-> Arginyl-Alanyl-Alanine + H2O  (cytosol)

25. Metabolism (Formation/Degradation) of IleArgIle
   2 H2O + Isoleucyl-Arginyl-Isoleucine <-> L-Arginine + 2 L-Isoleucine  (cytosol)

26. Metabolism (Formation/Degradation) of IleGlyArg
   2 H2O + Isolecyl-Glycyl-Arginine <-> L-Arginine + Glycine + L-Isoleucine  (cytosol)

27. Metabolism (Formation/Degradation) of ArgArgLys
   Arginyl-Arginyl-Lysine + 2 H2O <-> 2 L-Arginine + L-Lysine  (cytosol)

28. Metabolism (Formation/Degradation) of ArgArgMet
   Arginyl-Arginyl-Metheonine + 2 H2O <-> 2 L-Arginine + L-Methionine  (cytosol)

29. Metabolism (Formation/Degradation) of ArgPheArg
   Arginyl-Phenylalanine-Arginine + 2 H2O <-> 2 L-Arginine + L-Phenylalanine  (cytosol)

30. Metabolism (Formation/Degradation) of ArgProMet
   Arginyl-Prolyl-Methionine + 2 H2O <-> L-Arginine + L-Methionine + L-Proline  (cytosol)

31. Metabolism (Formation/Degradation) of LeuProArg
   2 H2O + Leucyl-Prolyl-Arginine <-> L-Arginine + L-Leucine + L-Proline  (cytosol)

32. Metabolism (Formation/Degradation) of ArgProThr
   Arginyl-Prolyl-Threonine + 2 H2O <-> L-Arginine + L-Proline + L-Threonine  (cytosol)

33. Metabolism (Formation/Degradation) of ArgValCys
   Arginyl-Valyl-Cysteine + 2 H2O <-> L-Arginine + L-Cysteine + L-Valine  (cytosol)

34. Metabolism (Formation/Degradation) of AsnAsnArg
   Asparaginyl-Asparaginyl-Arginine + 2 H2O <-> L-Arginine + 2 L-Asparagine  (cytosol)

35. Metabolism (Formation/Degradation) of LysTrpArg
   2 H2O + Lysyl-Tryptophanyl-Arginine <-> L-Arginine + L-Lysine + L-Tryptophan  (cytosol)

36. Metabolism (Formation/Degradation) of MetPheArg
   2 H2O + Methionyl-Phenylalanyl-Arginine <-> L-Arginine + L-Methionine + L-Phenylalanine  (cytosol)

37. Metabolism (Formation/Degradation) of PheProArg
   2 H2O + Phenylalanyl-Prolyl-Arginine <-> L-Arginine + L-Phenylalanine + L-Proline  (cytosol)

38. Metabolism (Formation/Degradation) of ProArgCys
   2 H2O + Prolyl-Arginyl-Cysteine <-> L-Arginine + L-Cysteine + L-Proline  (cytosol)

39. Metabolism (Formation/Degradation) of ProLeuArg
   2 H2O + Prolyl-Leucyl-Arginine <-> L-Arginine + L-Leucine + L-Proline  (cytosol)

40. Metabolism (Formation/Degradation) of ProProArg
   2 H2O + Prolyl-Prolyl-Arginine <-> L-Arginine + 2 L-Proline  (cytosol)

41. Metabolism (Formation/Degradation) of SerCysArg
   2 H2O + Seryl-Cysteinyl-Arginine <-> L-Arginine + L-Cysteine + L-Serine  (cytosol)

42. Metabolism (Formation/Degradation) of ThrIleArg
   2 H2O + Threonyl-Isoleucyl-Arginine <-> L-Arginine + L-Isoleucine + L-Threonine  (cytosol)

43. Metabolism (Formation/Degradation) of ThrMetArg
   2 H2O + Threonyl-Methionyl-Arginine <-> L-Arginine + L-Methionine + L-Threonine  (cytosol)

44. Metabolism (Formation/Degradation) of TrpMetArg
   2 H2O + Tryptophanyl-Methionyl-Arginine <-> L-Arginine + L-Methionine + L-Tryptophan  (cytosol)

45. Metabolism (Formation/Degradation) of TyrArgSer
   2 H2O + Tyrosyl-Arginyl-Serine <-> L-Arginine + L-Serine + L-Tyrosine  (cytosol)

46. Metabolism (Formation/Degradation) of ArgArg
   Arginyl-Arginine + H2O <-> 2 L-Arginine  (cytosol)

47. Metabolism (Formation/Degradation) of ArgCysGly
   Arginyl-Cystinyl-Glycine + 2 H2O <-> L-Arginine + L-Cysteine + Glycine  (cytosol)

48. Metabolism (Formation/Degradation) of ArgCysSer
   Arginyl-Cystinyl-Serine + 2 H2O <-> L-Arginine + L-Cysteine + L-Serine  (cytosol)

49. Metabolism (Formation/Degradation) of ArgGluGlu
   Arginyl-Glutamyl-Glutamate + 2 H2O <-> L-Arginine + 2 L-Glutamate  (cytosol)

50. Metabolism (Formation/Degradation) of ArgGluPro
   Arginyl-Glutamyl-Proline + 2 H2O <-> L-Arginine + L-Glutamate + L-Proline  (cytosol)

51. Metabolism (Formation/Degradation) of ArgGlyGly
   L-Arginine + Glycylglycine <-> Arginyl-Glycyl-Glycine + H2O  (cytosol)

52. Metabolism (Formation/Degradation) of ArgHisThr
   Arginyl-Histidyl-Threonine + 2 H2O <-> L-Arginine + L-Histidine + L-Threonine  (cytosol)

53. Metabolism (Formation/Degradation) of ArgLysAsp
   Arginyl-Lysyl-Aspartate + 2 H2O <-> L-Arginine + L-Aspartate + L-Lysine  (cytosol)

54. Metabolism (Formation/Degradation) of ArgSerSer
   Arginyl-Seryl-Serine + 2 H2O <-> L-Arginine + 2 L-Serine  (cytosol)

55. Metabolism (Formation/Degradation) of ArgtyrVal
   Argtyrval + 2 H2O <-> L-Arginine + L-Tyrosine + L-Valine  (cytosol)

56. Metabolism (Formation/Degradation) of ArgValTrp
   Arginyl-Valyl-Tryptophan + 2 H2O <-> L-Arginine + L-Tryptophan + L-Valine  (cytosol)

57. Metabolism (Formation/Degradation) of GluArgLeu
   Glutaminyl-Arginyl-Leucine + 2 H2O <-> L-Arginine + L-Glutamate + L-Leucine  (cytosol)

58. Metabolism (Formation/Degradation) of HisArgCys
   2 H2O + Histidyl-Arginyl-Cysteine <-> L-Arginine + L-Cysteine + L-Histidine  (cytosol)

59. Metabolism (Formation/Degradation) of HisArgSer
   2 H2O + Histidyl-Arginyl-Serine <-> L-Arginine + L-Histidine + L-Serine  (cytosol)

60. Metabolism (Formation/Degradation) of HisPheArg
   2 H2O + Histidyl-Phenylalanyl-Arginine <-> L-Arginine + L-Histidine + L-Phenylalanine  (cytosol)

61. Metabolism (Formation/Degradation) of IleSerArg
   2 H2O + Isolecyl-Seryl-Arginine <-> L-Arginine + L-Isoleucine + L-Serine  (cytosol)

62. Metabolism (Formation/Degradation) of LeuTrpArg
   2 H2O + Leucyl-Tryptophanyl-Arginine <-> L-Arginine + L-Leucine + L-Tryptophan  (cytosol)

63. Metabolism (Formation/Degradation) of LysArgLeu
   2 H2O + H+ + Lysyl-Arginyl-Leucine <-> L-Arginine + L-Leucine + L-Lysine  (cytosol)

64. Metabolism (Formation/Degradation) of MetArgLeu
   2 H2O + Methionyl-Arginyl-Leucine <-> L-Arginine + L-Leucine + L-Methionine  (cytosol)

65. Metabolism (Formation/Degradation) of MetGlyArg
   2 H2O + Methionyl-Glycyl-Arginine <-> L-Arginine + Glycine + L-Methionine  (cytosol)

66. Metabolism (Formation/Degradation) of ProArgAsp
   2 H2O + Prolyl-Arginyl-Aspartate <-> L-Arginine + L-Aspartate + L-Proline  (cytosol)

67. Metabolism (Formation/Degradation) of SerArgTrp
   2 H2O + Seryl-Arginyl-Tryptophan <-> L-Arginine + L-Serine + L-Tryptophan  (cytosol)

68. Metabolism (Formation/Degradation) of ThrArgtyr
   2 H2O + Threonyl-Arginyl-Tyrosine <-> L-Arginine + L-Threonine + L-Tyrosine  (cytosol)

69. Metabolism (Formation/Degradation) of ThrPheArg
   2 H2O + Threonyl-Phenylalanyl-Arginine <-> L-Arginine + L-Phenylalanine + L-Threonine  (cytosol)

70. Metabolism (Formation/Degradation) of ThrSerArg
   2 H2O + Threonyl-Seryl-Arginine <-> L-Arginine + L-Serine + L-Threonine  (cytosol)

71. Metabolism (Formation/Degradation) of ThrThrArg
   2 H2O + Threonyl-Threonyl-Arginine <-> L-Arginine + 2 L-Threonine  (cytosol)

72. Metabolism (Formation/Degradation) of TyrArgGlu
   2 H2O + Tyrosyl-Arginyl-Glutamate <-> L-Arginine + L-Glutamate + L-Tyrosine  (cytosol)

73. Metabolism (Formation/Degradation) of TyrAspArg
   2 H2O + Tyrosyl-Aspartyl-Arginine <-> L-Arginine + L-Aspartate + L-Tyrosine  (cytosol)

74. Metabolism (Formation/Degradation) of TyrLeuArg
   2 H2O + Tyrosyl-Leucyl-Arginine <-> L-Arginine + L-Leucine + L-Tyrosine  (cytosol)

75. Metabolism (Formation/Degradation) of ValArgGly
   2 H2O + Valyl-Arginyl-Glycine <-> L-Arginine + Glycine + L-Valine  (cytosol)

76. Metabolism (Formation/Degradation) of ValPheArg
   2 H2O + Valyl-Phenylalanyl-Arginine <-> L-Arginine + L-Phenylalanine + L-Valine  (cytosol)

77. Metabolism (Formation/Degradation) of ValSerArg
   2 H2O + Valyl-Seryl-Arginine <-> L-Arginine + L-Serine + L-Valine  (cytosol)

78. Metabolism (Formation/Degradation) of LeuSerTrp
   2 H2O + Leucyl-Seryl-Tryptophan <-> L-Leucine + L-Serine + L-Tryptophan  (cytosol)

79. Metabolism (Formation/Degradation) of LeuAspLys
   2 H2O + Leucyl-Aspartyl-Lysine <-> L-Aspartate + L-Leucine + L-Lysine  (cytosol)

80. Metabolism (Formation/Degradation) of AspGluPro
   Aspartyl-Glutamyl-Proline + 2 H2O <-> L-Aspartate + L-Glutamate + L-Proline  (cytosol)

81. Metabolism (Formation/Degradation) of AspGluTrp
   Aspartyl-Glutamyl-Tryptophan + 2 H2O <-> L-Aspartate + L-Glutamate + L-Tryptophan  (cytosol)

82. Metabolism (Formation/Degradation) of AspHisCys
   Aspartyl-Histidyl-Cysteine + 2 H2O <-> L-Aspartate + L-Cysteine + L-Histidine  (cytosol)

83. Metabolism (Formation/Degradation) of AspHisPro
   Aspartyl-Histidyl-Proline + 2 H2O <-> L-Aspartate + L-Histidine + L-Proline  (cytosol)

84. Metabolism (Formation/Degradation) of AspLysGlu
   Aspartyl-Lysyl-Glutamate + 2 H2O <-> L-Aspartate + L-Glutamate + L-Lysine  (cytosol)

85. Metabolism (Formation/Degradation) of AspMetAsp
   Aspartyl-Methionyl-Aspartate + 2 H2O <-> 2 L-Aspartate + L-Methionine  (cytosol)

86. Metabolism (Formation/Degradation) of AspProLys
   Aspartyl-Prolyl-Lysine + 2 H2O <-> L-Aspartate + L-Lysine + L-Proline  (cytosol)

87. Metabolism (Formation/Degradation) of AspValAsn
   Aspartyl-Valyl-Asparagine + 2 H2O <-> L-Asparagine + L-Aspartate + L-Valine  (cytosol)

88. Metabolism (Formation/Degradation) of MetAsntyr
   2 H2O + Methionyl-Asparaginyl-Tyrosine <-> L-Asparagine + L-Methionine + L-Tyrosine  (cytosol)

89. Metabolism (Formation/Degradation) of CysAsnMet
   Cystyl-Asparaginyl-Methionine + 2 H2O <-> L-Asparagine + L-Cysteine + L-Methionine  (cytosol)

90. Metabolism (Formation/Degradation) of CystyrAsn
   Cystyl-Tyrosyl-Asparagine + 2 H2O <-> L-Asparagine + L-Cysteine + L-Tyrosine  (cytosol)

91. Metabolism (Formation/Degradation) of GlnAsnGln
   Glutaminyl-Asparaginyl-Glutamine + 2 H2O <-> L-Asparagine + 2 L-Glutamine  (cytosol)

92. Metabolism (Formation/Degradation) of GluAsnLeu
   Glutaminyl-Asparaginyl-Leucine + 2 H2O <-> L-Asparagine + L-Glutamate + L-Leucine  (cytosol)

93. Metabolism (Formation/Degradation) of ThrAsntyr
   2 H2O + Threonyl-Asparaginyl-Tyrosine <-> L-Asparagine + L-Threonine + L-Tyrosine  (cytosol)

94. Metabolism (Formation/Degradation) of AsnCysCys
   Asparaginyl-Cysteinyl-Cysteine + 2 H2O <-> L-Asparagine + 2 L-Cysteine  (cytosol)

95. Metabolism (Formation/Degradation) of AsnMetPro
   Asparaginyl-Methionyl-Proline + 2 H2O <-> L-Asparagine + L-Methionine + L-Proline  (cytosol)

96. Metabolism (Formation/Degradation) of AsnPheAsp
   Asparaginyl-Phenylalanyl-Aspartate + 2 H2O <-> L-Asparagine + L-Aspartate + L-Phenylalanine  (cytosol)

97. Metabolism (Formation/Degradation) of AsnPheCys
   Asparaginyl-Phenylalanyl-Cysteine + 2 H2O <-> L-Asparagine + L-Cysteine + L-Phenylalanine  (cytosol)

98. Metabolism (Formation/Degradation) of AsntyrGly
   Asparaginyl-Tyrosyl-Glycine + 2 H2O <-> L-Asparagine + Glycine + L-Tyrosine  (cytosol)

99. Metabolism (Formation/Degradation) of AsntyrPhe
   Asparaginyl-Tyrosyl-Phenylalanine + 2 H2O <-> L-Asparagine + L-Phenylalanine + L-Tyrosine  (cytosol)

100. Metabolism (Formation/Degradation) of AsntyrThr
   Asparaginyl-Tyrosyl-Threonine + 2 H2O <-> L-Asparagine + L-Threonine + L-Tyrosine  (cytosol)

101. Metabolism (Formation/Degradation) of AspAsnGlu
   Aspartyl-Asparaginyl-Glutamate + 2 H2O <-> L-Asparagine + L-Aspartate + L-Glutamate  (cytosol)

102. Metabolism (Formation/Degradation) of GlyHisAsn
   Glycyl-Histidyl-Asparagine + 2 H2O <-> L-Asparagine + Glycine + L-Histidine  (cytosol)

103. Metabolism (Formation/Degradation) of IleAsnHis
   2 H2O + Isoleucyl-Asparaginyl-Histidine <-> L-Asparagine + L-Histidine + L-Isoleucine  (cytosol)

104. Metabolism (Formation/Degradation) of LeuAsnAsp
   2 H2O + Leucyl-Asparaginyl-Aspartate <-> L-Asparagine + L-Aspartate + L-Leucine  (cytosol)

105. Metabolism (Formation/Degradation) of PheAsnMet
   2 H2O + Phenylalanyl-Asparaginyl-Methionine <-> L-Asparagine + L-Methionine + L-Phenylalanine  (cytosol)

106. Metabolism (Formation/Degradation) of PhePheAsn
   2 H2O + Phenylalanyl-Phenylalaninyl-Asparagine <-> L-Asparagine + 2 L-Phenylalanine  (cytosol)

107. Metabolism (Formation/Degradation) of ProAsnCys
   2 H2O + Prolyl-Asparaginyl-Cysteine <-> L-Asparagine + L-Cysteine + L-Proline  (cytosol)

108. Metabolism (Formation/Degradation) of ValHisAsn
   2 H2O + Valyl-Histidyl-Asparagine <-> L-Asparagine + L-Histidine + L-Valine  (cytosol)

109. Metabolism (Formation/Degradation) of HisGlu
   H2O + Histidyl-Glutamate <-> L-Glutamate + L-Histidine  (cytosol)

110. Metabolism (Formation/Degradation) of HisGluGln
   2 H2O + Histidyl-Glutamyl-Glutamine <-> L-Glutamine + L-Glutamate + L-Histidine  (cytosol)

111. Metabolism (Formation/Degradation) of HisMetGln
   2 H2O + Histidyl-Methionyl-Glutamine <-> L-Glutamine + L-Histidine + L-Methionine  (cytosol)

112. Metabolism (Formation/Degradation) of IleGlnGlu
   2 H2O + Isolecyl-Glutaminyl-Glutamate <-> L-Glutamine + L-Glutamate + L-Isoleucine  (cytosol)

113. Metabolism (Formation/Degradation) of ProGlnPro
   2 H2O + Prolyl-Glutaminyl-Proline <-> L-Glutamine + 2 L-Proline  (cytosol)

114. Metabolism (Formation/Degradation) of GlnLysLys
   Glutaminyl-Lysyl-Lysine + 2 H2O <-> L-Glutamine + 2 L-Lysine  (cytosol)

115. Metabolism (Formation/Degradation) of GlnLysTrp
   Glutaminyl-Lysyl-Tryptophan + 2 H2O <-> L-Glutamine + L-Lysine + L-Tryptophan  (cytosol)

116. Metabolism (Formation/Degradation) of ProValGln
   2 H2O + Prolyl-Valyl-Glutamine <-> L-Glutamine + L-Proline + L-Valine  (cytosol)

117. Metabolism (Formation/Degradation) of ThrGlntyr
   2 H2O + Threonyl-Glutaminyl-Tyrosine <-> L-Glutamine + L-Threonine + L-Tyrosine  (cytosol)

118. Metabolism (Formation/Degradation) of TrptyrGln
   2 H2O + Tryptophanyl-Tyrosyl-Glutamine <-> L-Glutamine + L-Tryptophan + L-Tyrosine  (cytosol)

119. Metabolism (Formation/Degradation) of CysGlnMet
   Cystyl-Glutaminyl-Methionine + 2 H2O <-> L-Cysteine + L-Glutamine + L-Methionine  (cytosol)

120. Metabolism (Formation/Degradation) of LysCysHis
   2 H2O + Lysyl-Cysteinyl-Histidine <-> L-Cysteine + L-Histidine + L-Lysine  (cytosol)

121. Metabolism (Formation/Degradation) of CysAspPhe
   Cystyl-Aspartyl-Phenylalanine + 2 H2O <-> L-Aspartate + L-Cysteine + L-Phenylalanine  (cytosol)

122. Metabolism (Formation/Degradation) of PheLeuAsp
   2 H2O + Phenylalanyl-Leucyl-Aspartate <-> L-Aspartate + L-Leucine + L-Phenylalanine  (cytosol)

123. Metabolism (Formation/Degradation) of TrpGlyAsp
   2 H2O + Tryptophanyl-Glycyl-Aspartate <-> L-Aspartate + Glycine + L-Tryptophan  (cytosol)

124. Metabolism (Formation/Degradation) of AspGlu
   Aspartyl-Glutamate + H2O <-> L-Aspartate + L-Glutamate  (cytosol)

125. Metabolism (Formation/Degradation) of AspLysHis
   Aspartyl-Lysyl-Histidine + 2 H2O <-> L-Aspartate + L-Histidine + L-Lysine  (cytosol)

126. Metabolism (Formation/Degradation) of HisAsp
   H2O + Histidyl-Aspartate <-> L-Aspartate + L-Histidine  (cytosol)

127. Metabolism (Formation/Degradation) of IleAsp
   H2O + Isolecyl-Aspartate <-> L-Aspartate + L-Isoleucine  (cytosol)

128. Metabolism (Formation/Degradation) of PheAsp
   H2O + Phenylalanyl-Aspartate <-> L-Aspartate + L-Phenylalanine  (cytosol)

129. Metabolism (Formation/Degradation) of TrpAspAsp
   2 H2O + Tryptophanyl-Aspartyl-Aspartate <-> 2 L-Aspartate + L-Tryptophan  (cytosol)

130. Metabolism (Formation/Degradation) of TrpValAsp
   2 H2O + Tryptophanyl-Valyl-Aspartate <-> L-Aspartate + L-Tryptophan + L-Valine  (cytosol)

131. Metabolism (Formation/Degradation) of HisTrpHis
   2 H2O + Histidyl-Tryptophanyl-Histidine <-> 2 L-Histidine + L-Tryptophan  (cytosol)

132. Metabolism (Formation/Degradation) of HisHisLys
   2 H2O + Histidyl-Histidyl-Lysine <-> 2 L-Histidine + L-Lysine  (cytosol)

133. Metabolism (Formation/Degradation) of HisLysIle
   2 H2O + Histidyl-Lysyl-Isoleucine <-> L-Histidine + L-Isoleucine + L-Lysine  (cytosol)

134. Metabolism (Formation/Degradation) of HisLysThr
   2 H2O + Histidyl-Lysyl-Threonine <-> L-Histidine + L-Lysine + L-Threonine  (cytosol)

135. Metabolism (Formation/Degradation) of HisLysVal
   2 H2O + Histidyl-Lysyl-Valine <-> L-Histidine + L-Lysine + L-Valine  (cytosol)

136. Metabolism (Formation/Degradation) of PheLeuHis
   2 H2O + Phenylalanyl-Leucyl-Histidine <-> L-Histidine + L-Leucine + L-Phenylalanine  (cytosol)

137. Metabolism (Formation/Degradation) of ProHis
   H2O + Prolyl-Histidine <-> L-Histidine + L-Proline  (cytosol)

138. Metabolism (Formation/Degradation) of ProHistyr
   2 H2O + Prolyl-Histidyl-Tyrosine <-> H+ + L-Histidine + L-Proline + L-Tyrosine  (cytosol)

139. Metabolism (Formation/Degradation) of SerLysHis
   2 H2O + Seryl-Lysyl-Histidine <-> L-Histidine + L-Lysine + L-Serine  (cytosol)

140. Metabolism (Formation/Degradation) of SerTrpHis
   2 H2O + Seryl-Tryptophanyl-Histidine <-> L-Histidine + L-Serine + L-Tryptophan  (cytosol)

141. Metabolism (Formation/Degradation) of CysGluHis
   Cystyl-Glutamyl-Histidine + 2 H2O <-> L-Cysteine + L-Glutamate + L-Histidine  (cytosol)

142. Metabolism (Formation/Degradation) of CysCys
   Cystyl-Cysteine + H2O <-> 2 L-Cysteine  (cytosol)

143. Metabolism (Formation/Degradation) of CysGluTrp
   Cystyl-Glutamyl-Tryptophan + 2 H2O <-> L-Cysteine + L-Glutamate + L-Tryptophan  (cytosol)

144. Metabolism (Formation/Degradation) of CysLeuThr
   Cystyl-Leucyl-Threonine + 2 H2O <-> L-Cysteine + L-Leucine + L-Threonine  (cytosol)

145. Metabolism (Formation/Degradation) of CysSerMet
   Cystyl-Seryl-Methionine + 2 H2O <-> L-Cysteine + L-Methionine + L-Serine  (cytosol)

146. Metabolism (Formation/Degradation) of TyrCysThr
   2 H2O + Tyrosyl-Cysteinyl-Threonine <-> L-Cysteine + L-Threonine + L-Tyrosine  (cytosol)

147. Metabolism (Formation/Degradation) of GlyLysCys
   Glycyl-Lysyl-Cysteine + 2 H2O <-> L-Cysteine + Glycine + L-Lysine  (cytosol)

148. Metabolism (Formation/Degradation) of HisCysCys
   2 H2O + Histidyl-Cystyl-Cysteine <-> 2 L-Cysteine + L-Histidine  (cytosol)

149. Metabolism (Formation/Degradation) of ProCys
   H2O + Prolyl-Cysteine <-> L-Cysteine + L-Proline  (cytosol)

150. Metabolism (Formation/Degradation) of TyrCysGly
   2 H2O + Tyrosyl-Cysteinyl-Glycine <-> L-Cysteine + Glycine + L-Tyrosine  (cytosol)

151. Metabolism (Formation/Degradation) of SerGlyGlu
   2 H2O + Seryl-Glycyl-Glutamate <-> L-Glutamate + Glycine + L-Serine  (cytosol)

152. Metabolism (Formation/Degradation) of GluGlu
   Glutamyl-Glutamate + H2O <-> 2 L-Glutamate  (cytosol)

153. Metabolism (Formation/Degradation) of GluIleLys
   Glutamyl-Isoleucyl-Lysine + 2 H2O <-> L-Glutamate + L-Isoleucine + L-Lysine  (cytosol)

154. Metabolism (Formation/Degradation) of GluLeu
   Glutamyl-Leucine + H2O <-> L-Glutamate + L-Leucine  (cytosol)

155. Metabolism (Formation/Degradation) of GluMet
   Glutamyl-Methionine + H2O <-> L-Glutamate + L-Methionine  (cytosol)

156. Metabolism (Formation/Degradation) of GluThrLys
   Glutamyl-Threonyl-Lysine + 2 H2O <-> L-Glutamate + L-Lysine + L-Threonine  (cytosol)

157. Metabolism (Formation/Degradation) of TrpGlutyr
   2 H2O + Tryptophanyl-Glutamyl-Tyrosine <-> L-Glutamate + L-Tryptophan + L-Tyrosine  (cytosol)

158. Metabolism (Formation/Degradation) of TyrGlu
   H2O + Tyrosyl-Glutamate <-> L-Glutamate + L-Tyrosine  (cytosol)

159. Metabolism (Formation/Degradation) of GlnProGlu
   Glutaminyl-Prolyl-Glutamate + 2 H2O <-> L-Glutamine + L-Glutamate + L-Proline  (cytosol)

160. Metabolism (Formation/Degradation) of GlnHisHis
   Glutaminyl-Histidyl-Histidine + 2 H2O <-> L-Glutamine + 2 L-Histidine  (cytosol)

161. Metabolism (Formation/Degradation) of GlnHisLys
   Glutaminyl-Histidyl-Lysine + 2 H2O <-> L-Glutamine + L-Histidine + L-Lysine  (cytosol)

162. Metabolism (Formation/Degradation) of GlnTrpGlu
   Glutaminyl-Tryptophanyl-Glutamate + 2 H2O <-> L-Glutamine + L-Glutamate + L-Tryptophan  (cytosol)

163. Metabolism (Formation/Degradation) of GlntyrLeu
   Glutaminyl-Tyrosyl-Leucine + 2 H2O <-> L-Glutamine + L-Leucine + L-Tyrosine  (cytosol)

164. Metabolism (Formation/Degradation) of LysGlnPhe
   2 H2O + Lysyl-Glutaminyl-Phenylalanine <-> L-Glutamine + L-Lysine + L-Phenylalanine  (cytosol)

165. Metabolism (Formation/Degradation) of MetGlntyr
   2 H2O + Methionyl-Glutaminyl-Tyrosine <-> L-Glutamine + L-Methionine + L-Tyrosine  (cytosol)

166. Metabolism (Formation/Degradation) of PheGlnPhe
   2 H2O + Phenylalanyl-Glutaminyl-Phenylalanine <-> L-Glutamine + 2 L-Phenylalanine  (cytosol)

167. Metabolism (Formation/Degradation) of PhetyrGln
   2 H2O + Phenylalanyl-Tyrosinyl-Glutamine <-> L-Glutamine + L-Phenylalanine + L-Tyrosine  (cytosol)

168. Metabolism (Formation/Degradation) of ThrGlnGlu
   2 H2O + Threonyl-Glutaminyl-Glutamate <-> L-Glutamine + L-Glutamate + L-Threonine  (cytosol)

169. Metabolism (Formation/Degradation) of TrpGlnGln
   2 H2O + Tryptophanyl-Glutaminyl-Glutamine <-> 2 L-Glutamine + L-Tryptophan  (cytosol)

170. Metabolism (Formation/Degradation) of IleTrptyr
   2 H2O + Isolecyl-Tryptophanyl-Tyrosine <-> L-Isoleucine + L-Tryptophan + L-Tyrosine  (cytosol)

171. Metabolism (Formation/Degradation) of IleProLys
   2 H2O + Isolecyl-Prolyl-Lysine <-> L-Isoleucine + L-Lysine + L-Proline  (cytosol)

172. Metabolism (Formation/Degradation) of TrpIleTrp
   2 H2O + Tryptophanyl-Isoleucyl-Tryptophan <-> L-Isoleucine + 2 L-Tryptophan  (cytosol)

173. Metabolism (Formation/Degradation) of TrpThrIle
   2 H2O + Tryptophanyl-Threonyl-Isoleucine <-> L-Isoleucine + L-Threonine + L-Tryptophan  (cytosol)

174. Metabolism (Formation/Degradation) of LysPheIle
   2 H2O + Lysyl-Phenylalanyl-Isoleucine <-> L-Isoleucine + L-Lysine + L-Phenylalanine  (cytosol)

175. Metabolism (Formation/Degradation) of LystyrIle
   2 H2O + Lysyl-Tyrosyl-Isoleucine <-> L-Isoleucine + L-Lysine + L-Tyrosine  (cytosol)

176. Metabolism (Formation/Degradation) of MetMetIle
   2 H2O + Methionyl-Methionyl-Isoleucine <-> L-Isoleucine + 2 L-Methionine  (cytosol)

177. Metabolism (Formation/Degradation) of TrpIleLys
   2 H2O + Tryptophanyl-Isoleucyl-Lysine <-> L-Isoleucine + L-Lysine + L-Tryptophan  (cytosol)

178. Metabolism (Formation/Degradation) of LysLysLys
   2 H2O + Lysyl-Lysyl-Lysine <-> 3 L-Lysine  (cytosol)

179. Metabolism (Formation/Degradation) of LysValPhe
   2 H2O + Lysyl-Valyl-Phenylalanine <-> L-Lysine + L-Phenylalanine + L-Valine  (cytosol)

180. Metabolism (Formation/Degradation) of PheLysPro
   2 H2O + Phenylalanyl-Lysyl-Proline <-> L-Lysine + L-Phenylalanine + L-Proline  (cytosol)

181. Metabolism (Formation/Degradation) of ProLysPro
   2 H2O + Prolyl-Lysyl-Proline <-> L-Lysine + 2 L-Proline  (cytosol)

182. Metabolism (Formation/Degradation) of TrpLys
   H2O + Tryptophanyl-Lysine <-> L-Lysine + L-Tryptophan  (cytosol)

183. Metabolism (Formation/Degradation) of GlyHisLys
   Glycyl-Histidyl-Lysine + 2 H2O <-> Glycine + L-Histidine + L-Lysine  (cytosol)

184. Metabolism (Formation/Degradation) of TrpGlyVal
   2 H2O + Tryptophanyl-Glycyl-Valine <-> Glycine + L-Tryptophan + L-Valine  (cytosol)

185. Metabolism (Formation/Degradation) of HisGlyLys
   2 H2O + Histidyl-Lysyl-Lysine <-> Glycine + L-Histidine + L-Lysine  (cytosol)

186. Metabolism (Formation/Degradation) of TrpGluGly
   2 H2O + Tryptophanyl-Glutamyl-Glycine <-> L-Glutamate + Glycine + L-Tryptophan  (cytosol)

187. Metabolism (Formation/Degradation) of GluMetHis
   Glutamyl-Methioninyl-Histidine + 2 H2O <-> L-Glutamate + L-Histidine + L-Methionine  (cytosol)

188. Metabolism (Formation/Degradation) of GluThr
   Glutamyl-Threonine + H2O <-> L-Glutamate + L-Threonine  (cytosol)

189. Metabolism (Formation/Degradation) of HisLysGlu
   2 H2O + Histidyl-Lysyl-Glutamate <-> L-Glutamate + L-Histidine + L-Lysine  (cytosol)

190. Metabolism (Formation/Degradation) of LysGluGlu
   2 H2O + Lysyl-Glutamyl-Glutamate <-> 2 L-Glutamate + L-Lysine  (cytosol)

191. Metabolism (Formation/Degradation) of ProGluLys
   2 H2O + Prolyl-Glutamatsyl-Lysine <-> L-Glutamate + L-Lysine + L-Proline  (cytosol)

192. Metabolism (Formation/Degradation) of TrpGluLeu
   2 H2O + Tryptophanyl-Glutamyl-Leucine <-> L-Glutamate + L-Leucine + L-Tryptophan  (cytosol)

193. Metabolism (Formation/Degradation) of TrpGluPro
   2 H2O + Tryptophanyl-Glutamyl-Proline <-> L-Glutamate + L-Proline + L-Tryptophan  (cytosol)

194. Metabolism (Formation/Degradation) of TrpThrGlu
   2 H2O + Tryptophanyl-Threonyl-Glutamate <-> L-Glutamate + L-Threonine + L-Tryptophan  (cytosol)

195. Metabolism (Formation/Degradation) of PhePheThr
   2 H2O + Phenylalanyl-Phenylalaninyl-Threonine <-> 2 L-Phenylalanine + L-Threonine  (cytosol)

196. Metabolism (Formation/Degradation) of PheLeu
   H2O + Phenylalanyl-Leucine <-> L-Leucine + L-Phenylalanine  (cytosol)

197. Metabolism (Formation/Degradation) of LeuLeuTrp
   2 H2O + Leucyl-Leucyl-Tryptophan <-> 2 L-Leucine + L-Tryptophan  (cytosol)

198. Metabolism (Formation/Degradation) of LeuPro
   H2O + Leucyl-Proline <-> L-Leucine + L-Proline  (cytosol)

199. Metabolism (Formation/Degradation) of Leutyrtyr
   2 H2O + Leucyl-Tyrosyl-Tyrosine <-> L-Leucine + 2 L-Tyrosine  (cytosol)

200. Metabolism (Formation/Degradation) of TrpLeuVal
   2 H2O + Tryptophanyl-Leucyl-Valine <-> L-Leucine + L-Tryptophan + L-Valine  (cytosol)

201. Metabolism (Formation/Degradation) of ValLeuPhe
   2 H2O + Valyl-Leucyl-Phenylalanine <-> L-Leucine + L-Phenylalanine + L-Valine  (cytosol)

202. Metabolism (Formation/Degradation) of LeuTrp
   H2O + Leucyl-Tryptophan <-> L-Leucine + L-Tryptophan  (cytosol)

203. Metabolism (Formation/Degradation) of LeuVal
   H2O + Leucyl-Valine <-> L-Leucine + L-Valine  (cytosol)

204. Metabolism (Formation/Degradation) of PheTrpLeu
   2 H2O + Phenylalanyl-Tryptophanyl-Leucine <-> L-Leucine + L-Phenylalanine + L-Tryptophan  (cytosol)

205. Metabolism (Formation/Degradation) of TrpProLeu
   2 H2O + Tryptophanyl-Prolyl-Leucine <-> L-Leucine + L-Proline + L-Tryptophan  (cytosol)

206. Metabolism (Formation/Degradation) of ProPhe
   H2O + Prolyl-Phenylalanine <-> L-Phenylalanine + L-Proline  (cytosol)

207. Metabolism (Formation/Degradation) of PheSerTrp
   2 H2O + Phenylalanyl-Seryl-Tryptophan <-> L-Phenylalanine + L-Serine + L-Tryptophan  (cytosol)

208. Metabolism (Formation/Degradation) of TrpPhe
   H2O + Tryptophanyl-Phenylalanine <-> L-Phenylalanine + L-Tryptophan  (cytosol)

209. Metabolism (Formation/Degradation) of MetTrpPhe
   2 H2O + Methionyl-Tryptophanyl-Phenylalanine <-> L-Methionine + L-Phenylalanine + L-Tryptophan  (cytosol)

210. Metabolism (Formation/Degradation) of ThrtyrMet
   2 H2O + Threonyl-Tyrosyl-Methionine <-> L-Methionine + L-Threonine + L-Tyrosine  (cytosol)

211. Metabolism (Formation/Degradation) of TyrValMet
   2 H2O + Tyrosyl-Valyl-Methionine <-> L-Methionine + L-Tyrosine + L-Valine  (cytosol)

212. Metabolism (Formation/Degradation) of HisMet
   H2O + Histidyl-Methionine <-> L-Histidine + L-Methionine  (cytosol)

213. Metabolism (Formation/Degradation) of HisProLys
   2 H2O + Histidyl-Prolyl-Lysine <-> L-Histidine + L-Lysine + L-Proline  (cytosol)

214. Metabolism (Formation/Degradation) of MetHisLys
   2 H2O + Methionyl-Histidyl-Lysine <-> L-Histidine + L-Lysine + L-Methionine  (cytosol)

215. Metabolism (Formation/Degradation) of ThrHisHis
   2 H2O + Threonyl-Histidinyl-Histidine <-> 2 L-Histidine + L-Threonine  (cytosol)

216. Metabolism (Formation/Degradation) of TrpHisMet
   2 H2O + Tryptophanyl-Histidyl-Methionine <-> L-Histidine + L-Methionine + L-Tryptophan  (cytosol)

217. Metabolism (Formation/Degradation) of TrpMetVal
   2 H2O + Tryptophanyl-Methionyl-Valine <-> L-Methionine + L-Tryptophan + L-Valine  (cytosol)

218. Metabolism (Formation/Degradation) of ProTrpThr
   2 H2O + Prolyl-Tryptophanyl-Threonine <-> L-Proline + L-Threonine + L-Tryptophan  (cytosol)

219. Metabolism (Formation/Degradation) of ProProPro
   2 H2O + Prolyl-Prolyl-Proline <-> 3 L-Proline  (cytosol)

220. Metabolism (Formation/Degradation) of TrpProVal
   2 H2O + Tryptophanyl-Prolyl-Valine <-> L-Proline + L-Tryptophan + L-Valine  (cytosol)

221. Metabolism (Formation/Degradation) of ValProTrp
   2 H2O + Valyl-Prolyl-Tryptophan <-> L-Proline + L-Tryptophan + L-Valine  (cytosol)

222. Metabolism (Formation/Degradation) of ProTrpLys
   2 H2O + Prolyl-Tryptophanyl-Lysine <-> L-Lysine + L-Proline + L-Tryptophan  (cytosol)

223. Metabolism (Formation/Degradation) of LysValTrp
   2 H2O + Lysyl-Valyl-Tryptophan <-> L-Lysine + L-Tryptophan + L-Valine  (cytosol)

224. Metabolism (Formation/Degradation) of PheThrLys
   2 H2O + Phenylalanyl-Threonyl-Lysine <-> L-Lysine + L-Phenylalanine + L-Threonine  (cytosol)

225. Metabolism (Formation/Degradation) of PhetyrLys
   2 H2O + Phenylalanyl-Tyrosinyl-Lysine <-> L-Lysine + L-Phenylalanine + L-Tyrosine  (cytosol)

226. Metabolism (Formation/Degradation) of SerPheLys
   2 H2O + Seryl-Phenylalanyl-Lysine <-> L-Lysine + L-Phenylalanine + L-Serine  (cytosol)

227. Metabolism (Formation/Degradation) of ValLystyr
   2 H2O + Valyl-Lysyl-Tyrosine <-> L-Lysine + L-Tyrosine + L-Valine  (cytosol)

228. Metabolism (Formation/Degradation) of TrpSertyr
   2 H2O + Tryptophanyl-Seryl-Tyrosine <-> L-Serine + L-Tryptophan + L-Tyrosine  (cytosol)

229. Metabolism (Formation/Degradation) of ValTrpVal
   2 H2O + Valyl-Tryptophanyl-Valine <-> L-Tryptophan + 2 L-Valine  (cytosol)

230. Metabolism (Formation/Degradation) of TrpGlyLeu
   Glycylleucine + L-Tryptophan <-> H2O + Tryptophanyl-Glycyl-Leucine  (cytosol)

231. Metabolism (Formation/Degradation) of TrpGlyPhe
   Glycylphenylalanine + L-Tryptophan <-> H2O + Tryptophanyl-Glycyl-Phenylalanine  (cytosol)

232. Metabolism (Formation/Degradation) of TrpProGly
   L-Prolinylglycine + L-Tryptophan <-> H2O + H+ + Tryptophanyl-Prolyl-Glycine  (cytosol)

233. Metabolism (Formation/Degradation) of TrpThrtyr
   2 H2O + Tryptophanyl-Threonyl-Tyrosine <-> L-Threonine + L-Tryptophan + L-Tyrosine  (cytosol)

234. Metabolism (Formation/Degradation) of TyrThr
   H2O + Tyrosyl-Threonine <-> L-Threonine + L-Tyrosine  (cytosol)

235. Metabolism (Formation/Degradation) of Tyrtyr
   H2O + Tyrosyl-Tyrosine <-> 2 L-Tyrosine  (cytosol)

236. Metabolism (Formation/Degradation) of Phetyr
   H2O + Phenylalanyl-Tyrosine <-> L-Phenylalanine + L-Tyrosine  (cytosol)

237. Metabolism (Formation/Degradation) of PhePhe
   H2O + Phenylalanyl-Phenylalanine <-> 2 L-Phenylalanine  (cytosol)

238. Metabolism (Formation/Degradation) of TyrPhetyr
   2 H2O + Tyrosyl-Phenylalanyl-Tyrosine <-> L-Phenylalanine + 2 L-Tyrosine  (cytosol)

239. Metabolism (Formation/Degradation) of TyrTrpPhe
   2 H2O + Tyrosyl-Tryptophanyl-Phenylalanine <-> L-Phenylalanine + L-Tryptophan + L-Tyrosine  (cytosol)

240. Metabolism (Formation/Degradation) of ValTrpPhe
   2 H2O + Valyl-Tryptophanyl-Phenylalanine <-> L-Phenylalanine + L-Tryptophan + L-Valine  (cytosol)

241. Metabolism (Formation/Degradation) of Trptyrtyr
   2 H2O + Tryptophanyl-Tyrosyl-Tyrosine <-> L-Tryptophan + 2 L-Tyrosine  (cytosol)

242. Metabolism (Formation/Degradation) of ValVal
   H2O + Valyl-Valine <-> 2 L-Valine  (cytosol)

Subsystem: Peptide metabolism